A KEGG ortholog group

Reactions catalysed:
  Arabidiol <=> (S)-2,3-Epoxysqualene + H2O (R09700)

Pathways:
  Sesquiterpenoid and triterpenoid biosynthesis (map00909)
  Biosynthesis of secondary metabolites (map01110)

Functional classification:
  Enzymes > 4. Lyases > 4.2  Carbon-oxygen lyases > 4.2.1  Hydro-lyases > 4.2.1.124  this ortholog

The ortholog described above: arabidiol synthase
KEGG ortholog K15823
Symbol: PEN1
EC: 4.2.1.124

Genes in model organisms:
  Arabidopsis thaliana (thale cress): PEN1

Cross-references:
  GO: 0034075

References:
  Xiang T et al. A new triterpene synthase from Arabidopsis thaliana produces a tricyclic triterpene with two hydroxyl groups. Org Lett 8:2835-8 (2006) PMID:16774269
